Organism: Hydrogenovibrio crunogenus (strain DSM 25203 / XCL-2) (Thiomicrospira crunogena)

Sub-pathway: S-adenosyl-L-methionine from L-methionine
Step 1 of 1: S-adenosylmethionine synthase, gene metK (Tcr_1821), UniProt Q31EL0, EC 2.5.1.6
  L-methionine + ATP + H2O = S-adenosyl-L-methionine + phosphate + diphosphate [RHEA:21080]
  Cofactors: Mg(2+), K(+)
  Location: Cytoplasm
  Evidence for the pathway: by sequence model

Pathway: S-adenosyl-L-methionine biosynthesis (amino-acid biosynthesis) in Hydrogenovibrio crunogenus (strain DSM 25203 / XCL-2) (Thiomicrospira crunogena).
